Dinoflagellate orthologues predicted in the base excision repair pathway
DNA Damage Response Pathways in Dinoflagellates. Chongping Li, et al. Microorganisms. 2019 Jul;7(7):191. PMC6680887, F3

Diagrammatic summary of dinoflagellate orthologues predicted in the base excision repair pathway. The ellipses filled with grey color mean the absence of putative dinoflagellate orthologues in the searched transcriptomes. The other colors in ellipses indicate the presence of putative dinoflagellate orthologues.

Automatic matches of the figure's words to Homo sapiens gene names (unchecked): OGG1, TDG, UNG, MBD4, MPG, LIG3, XRCC1, LIG1
